N-acetylmuramate degradation in Salmonella enteritidis PT4 (strain P125109)

Class: Amino-sugar metabolism

Member: N-acetylmuramic acid 6-phosphate etherase, gene murQ (SEN2551), UniProt B5QTT8, EC 4.2.1.126
  N-acetyl-D-muramate 6-phosphate + H2O = N-acetyl-D-glucosamine 6-phosphate + (R)-lactate [RHEA:26410]
  Evidence for the pathway: by sequence model
